Organism: Homo sapiens
Source: iPTMnet

Substrates (phosphorylation sites) (2):
- BAD (BCL2 associated agonist of cell death): S118 (HPRD); S75 (HPRD); S99 (HPRD); S75 (neXtProt); S118 (SIGNOR); S75 (SIGNOR); S99 (SIGNOR); PMID 10837486, 10949026, 18669648, 18707149, 20166139, 16403219, 19664994, 9381178, 9651683, 16818649, 17270021
- CDKN1B (cyclin dependent kinase inhibitor 1B): T157 (neXtProt); T198 (neXtProt); PMID 18593906

Enzyme: PIM3 (Pim-3 proto-oncogene, serine/threonine kinase)
